Pathway figure: A model for the cooperation between FABP5 and PPARB/D which enhances prostate cell survival and proliferation
Paper: Involvement of Fatty Acid Binding Protein 5 and PPARβ/δ in Prostate Cancer Cell Growth. Elwin Morgan, et al. PPAR Res. 2010;2010:234629. PMC2933898, F5
Automatic matches of the figure's words to Homo sapiens gene names (unchecked): VEGFB, VEGFC, PGF, VEGFD, VEGFA, FABP5

Caption: A model for the cooperation between FABP5 and PPARβ/δ which enhances prostate cell survival and proliferation. Upon binding to a cognate ligand, FABP5 translocates to the nucleus where it directly delivers the ligand to its cognate nuclear receptor, PPARβ/δ. Activation of PPARβ/δ results in upregulation of FABP5. A positive feedback loop is thus established: PPARβ/δ activation induces the expression of FABP5 which, in turn, enhances the transcriptional activity of the receptor. The FABP5/PPARβ/δ pathway induces the expression of PPARβ/δ target genes involved in cell survival, for example, PDK1, and growth and angiogenesis, for example, VEGF, and thus contributes to prostate cancer development.
